MNXR110030: GDP-mannose:glycolipid 1,2-alpha-D-mannosyltransferase

Reaction: GDP + G10526 = GDP-D-mannose + G00005
Not balanced or not checked.
EC numbers: 2.4.1.131 (GDP-Man:Man3GlcNAc2-PP-dolichol alpha-1,2-mannosyltransferase)

The same reaction in each source database:
- KEGG R06127 (GDP-mannose:glycolipid 1,2-alpha-D-mannosyltransferase): G00005 + GDP-D-mannose <=> G10526 + GDP
